Pathway figure: Form ation of AGEs and the glyoxalase system
Paper: The role of advanced glycation end products in aging and metabolic diseases: bridging association and causality. Jyotiska Chaudhuri, et al. Cell Metab. 2018 Sep 4;28(3):337-352. PMC6355252, F2

Caption: The figure illustrates the formation and detoxification of MGO, a glycolytic byproduct that is formed either from glucose or fructose. Endogenously derived glycolytic byproducts (e.g., Methylglyoxal or MGO) or their AGE derivatives (e.g., Nε-carboxyethyl-lysine or CEL and Methylglyoxal-derived hydroimidazolone or MG-H1) lead to a variety of diseases affecting different organs (such as brain, heart, eyes, kidney, lungs) that complicate with age. In addition to endogenous sources such as glucose or fructose derived dihydroxyacetone phosphate (DHAP) (formed during glycolysis), exogenous dietary sources such as dry heat-cooked food predominantly produces AGEs (large red arrow). Detoxification of MGO occurs via glutathione (GSH)-dependent glyoxalase pathway mediated by two mitochondrial enzymes glyoxalase 1 (GLO1) and glyoxalase 2 (GLO2) that eventually converts MGO to lactic acid. Alternatively, MGO can also be converted to lactic acid in a single step mediated by a GSH-independent cytosolic enzyme glyoxalase 3 (GLO3), a mammalianorthologue of the protein DJ1/PARK7.
